# CHAT, choline O-acetyltransferase (Homo sapiens)

Lipid-related gene in the LIPID MAPS Proteome Database (LMP000060). Gene ID 1103. UniProt P28329, Q6LEN6.

Synonyms: CHOACTASE; CMS1A; CMS1A2
Map Location: 10q11.2
EC Number: 2.3.1.6
Summary: This gene encodes an enzyme which catalyzes the biosynthesis of the neurotransmitter acetylcholine. This gene product is a characteristic feature of cholinergic neurons, and changes in these neurons may explain some of the symptoms of Alzheimer's disease. Polymorphisms in this gene have been associated with Alzheimer's disease and mild cognitive impairment. Mutations in this gene are associated with congenital myasthenic syndrome associated with episodic apnea. Multiple transcript variants encoding different isoforms have been found for this gene, and some of these variants have been shown to encode more than one isoform. [provided by RefSeq, May 2010]
Catalytic Activity: Acetyl-CoA + choline = CoA + O-acetylcholine.
Disease: Myasthenic syndrome, congenital, associated with episodic apnea (CMSEA) [MIM
Function: Catalyzes the reversible synthesis of acetylcholine (ACh) from acetyl CoA and choline at cholinergic synapses.
Similarity: Belongs to the carnitine/choline acetyltransferase family.
KEGG pathways: Cholinergic synapse
GO function: choline O-acetyltransferase activity (IEA)
GO process: adult walking behavior (IEA); dendrite development (IEA); establishment of synaptic specificity at neuromuscular junction (IEA); glycerophospholipid biosynthetic process (TAS); muscle organ development (IEA); neuromuscular synaptic transmission (IEA); neurotransmitter biosynthetic process (IEA); neurotransmitter secretion (TAS); phosphatidylcholine biosynthetic process (TAS); phospholipid metabolic process (TAS); rhythmic behavior (IEA); rhythmic excitation (IEA); small molecule metabolic process (TAS); synaptic transmission (TAS)
GO component: axon (IEA); cytoplasm (TAS); cytosol (TAS); mitochondrion (IEA); neuronal cell body (IEA); nucleus (TAS)
Domains: Acyltransferase ChoActase/COT/CPT